Bad: innate immunity interactions
Curated in InnateDB. Organism: Mus musculus.

Phosphorylation of Bad by AKT1 (phosphorylation reaction; AKT1 as enzyme, Bad as enzyme target). in-gel kinase assay, PMID 15722337; protein kinase assay, PMID 12535517
Phosphorylation of Bad by PAK1 (phosphorylation; PAK1 as enzyme, Bad as enzyme target). protein kinase assay, PMID 10611223
YWHAZ interacts with Bad (physical association). anti tag coimmunoprecipitation, kidney cell line, PMID 10949026